MNXR170617: mannosyl-oligosaccharide alpha-1,3-glucosidase

Reaction: N(4)-(alpha-D-Glc-(1->3)-alpha-D-Glc-(1->3)-alpha-D-Man-(1->2)-alpha-D-Man-(1->2)-alpha-D-Man-(1->3)-[alpha-D-Man-(1->2)-alpha-D-Man-(1->3)-[alpha-D-Man-(1->2)-alpha-D-Man-(1->6)]-alpha-D-Man-(1->6)]-beta-D-Man-(1->4)-beta-D-GlcNAc-(1->4)-beta-D-GlcNAc)-L-asparaginyl-[protein] (MNXM1090858) + H2O (WATER) = N(4)-(alpha-D-Glc-(1->3)-alpha-D-Man-(1->2)-alpha-D-Man-(1->2)-alpha-D-Man-(1->3)-[alpha-D-Man-(1->2)-alpha-D-Man-(1->3)-[alpha-D-Man-(1->2)-alpha-D-Man-(1->6)]-alpha-D-Man-(1->6)]-beta-D-Man-(1->4)-beta-D-GlcNAc-(1->4)-beta-D-GlcNAc)-L-asparaginyl-[protein] (MNXM1090860) + beta-D-glucose (MNXM1364060)
Not balanced or not checked.
Compounds:
- N(4)-(alpha-D-Glc-(1->3)-alpha-D-Glc-(1->3)-alpha-D-Man-(1->2)-alpha-D-Man-(1->2)-alpha-D-Man-(1->3)-[alpha-D-Man-(1->2)-alpha-D-Man-(1->3)-[alpha-D-Man-(1->2)-alpha-D-Man-(1->6)]-alpha-D-Man-(1->6)]-beta-D-Man-(1->4)-beta-D-GlcNAc-(1->4)-beta-D-GlcNAc)-L-asparaginyl-[protein] (MNXM1090858; rheaG:14355)
- H2O (WATER; mnx:WATER), H2O, charge 0, SMILES [H]O[H]
- N(4)-(alpha-D-Glc-(1->3)-alpha-D-Man-(1->2)-alpha-D-Man-(1->2)-alpha-D-Man-(1->3)-[alpha-D-Man-(1->2)-alpha-D-Man-(1->3)-[alpha-D-Man-(1->2)-alpha-D-Man-(1->6)]-alpha-D-Man-(1->6)]-beta-D-Man-(1->4)-beta-D-GlcNAc-(1->4)-beta-D-GlcNAc)-L-asparaginyl-[protein] (MNXM1090860; rheaG:14357)
- beta-D-glucose (MNXM1364060; chebi:15903), C6H12O6, charge 0, SMILES OC[C@H]1O[C@@H](O)[C@H](O)[C@@H](O)[C@@H]1O
EC numbers: 3.2.1.207 (mannosyl-oligosaccharide alpha-1,3-glucosidase)

The same reaction in each source database:
- Rhea 55996: N(4)-(alpha-D-Glc-(1->3)-alpha-D-Glc-(1->3)-alpha-D-Man-(1->2)-alpha-D-Man-(1->2)-alpha-D-Man-(1->3)-[alpha-D-Man-(1->2)-alpha-D-Man-(1->3)-[alpha-D-Man-(1->2)-alpha-D-Man-(1->6)]-alpha-D-Man-(1->6)]-beta-D-Man-(1->4)-beta-D-GlcNAc-(1->4)-beta-D-GlcNAc)-L-asparaginyl-[protein] + H2O = N(4)-(alpha-D-Glc-(1->3)-alpha-D-Man-(1->2)-alpha-D-Man-(1->2)-alpha-D-Man-(1->3)-[alpha-D-Man-(1->2)-alpha-D-Man-(1->3)-[alpha-D-Man-(1->2)-alpha-D-Man-(1->6)]-alpha-D-Man-(1->6)]-beta-D-Man-(1->4)-beta-D-GlcNAc-(1->4)-beta-D-GlcNAc)-L-asparaginyl-[protein] + beta-D-glucose
